Pathway figure: LPA3 Receptor: Regulation and Activation of Signaling Pathways
Paper: The LPA3 Receptor: Regulation and Activation of Signaling Pathways. Karina Helivier Solís, et al. Int J Mol Sci. 2021 Jul;22(13):6704. PMC8269014, F4

Caption: Signaling pathway of LPA3 receptors. Activation of this receptor subtype with LPA promotes conformational changes favoring intense interaction with Gαq/11 and Gαi/o, which lead to activation of downstream signaling molecular entities. Abbreviations as in . Created with BioRender.
